Glucose (part 4 of 14)
Rattus norvegicus, Comparative Toxicogenomics Database, MeSH D005947

- Allopurinol inhibits the reaction [Glucose results in increased expression of IL1B protein] (PMID 23647015)
- Artesunate inhibits the reaction [Glucose results in increased expression of IL1B mRNA] (PMID 30031708)
- Artesunate inhibits the reaction [Glucose results in increased secretion of IL1B protein] (PMID 30031708)
- diosmetin inhibits the reaction [[Oxygen deficiency co-treated with Glucose deficiency] results in increased expression of IL1B protein] (PMID 35191607)
- Ellagic Acid inhibits the reaction [Glucose results in increased expression of IL1B protein] (PMID 24877639)
- ethyl 6-(N-(2-chloro-4-fluorophenyl)sulfamoyl)cyclohex-1-ene-1-carboxylate inhibits the reaction [Glucose results in increased secretion of IL1B protein] (PMID 30031708)
- farrerol inhibits the reaction [Glucose results in increased expression of IL1B mRNA] (PMID 31838053)
- farrerol inhibits the reaction [Glucose results in increased secretion of IL1B protein] (PMID 31838053)
- Gallic Acid inhibits the reaction [Glucose results in increased secretion of IL1B protein] (PMID 26341651)
- IL1B protein inhibits the reaction [Glucose results in increased abundance of Proteoglycans] (PMID 11801247)
- IL1B protein inhibits the reaction [Glucose results in increased expression of INS2 mRNA alternative form] (PMID 22558381)
- morroniside inhibits the reaction [Glucose results in increased secretion of IL1B protein] (PMID 32643284)
- [Oxygen deficiency co-treated with Glucose deficiency] results in increased expression of IL1B protein (PMID 31935362, 35191607)
- prolinedithiocarbamate inhibits the reaction [Glucose results in increased secretion of IL1B protein] (PMID 30031708)
- Quercetin inhibits the reaction [Glucose results in increased expression of IL1B protein] (PMID 23647015)
- S-4-bromobenzylglutathione cyclopentyl diester inhibits the reaction [morroniside inhibits the reaction [Glucose results in increased secretion of IL1B protein]] (PMID 32643284)
- trigonelline inhibits the reaction [[Oxygen deficiency co-treated with Glucose deficiency] results in increased expression of IL1B protein] (PMID 31935362)
- IL1RN protein inhibits the reaction [Glucose results in increased expression of PTGS2 mRNA] (PMID 19861503)
- IL1RN protein inhibits the reaction [Glucose results in increased expression of PTGS2 protein] (PMID 19861503)
- 3,3',4,5'-tetrahydroxystilbene inhibits the reaction [Glucose results in increased expression of IL6 mRNA] (PMID 31323227)
- Artesunate inhibits the reaction [Glucose results in increased expression of IL6 mRNA] (PMID 30031708)
- Artesunate inhibits the reaction [Glucose results in increased secretion of IL6 protein] (PMID 30031708)
- Curcumin analog inhibits the reaction [Glucose results in increased expression of IL6 mRNA] (PMID 28700904)
- duanbanhuain A inhibits the reaction [Glucose results in increased secretion of IL6 protein] (PMID 22036992)
- duanbanhuain B inhibits the reaction [Glucose results in increased secretion of IL6 protein] (PMID 22036992)
- Ellagic Acid inhibits the reaction [Glucose results in increased expression of IL6 protein] (PMID 24877639)
- ethyl 6-(N-(2-chloro-4-fluorophenyl)sulfamoyl)cyclohex-1-ene-1-carboxylate inhibits the reaction [Glucose results in increased secretion of IL6 protein] (PMID 30031708)
- farrerol inhibits the reaction [Glucose results in increased expression of IL6 mRNA] (PMID 31838053)
- farrerol inhibits the reaction [Glucose results in increased secretion of IL6 protein] (PMID 31838053)
- Gallic Acid inhibits the reaction [Glucose results in increased secretion of IL6 protein] (PMID 26341651)
- linderalactone inhibits the reaction [Glucose results in increased expression of IL6 mRNA] (PMID 37757635)
- morroniside inhibits the reaction [Glucose results in increased secretion of IL6 protein] (PMID 32643284)
- [Oxygen deficiency co-treated with Glucose deficiency co-treated with Oxygen] results in increased expression of and results in increased secretion of IL6 protein (PMID 11108930)
- [Oxygen deficiency co-treated with Glucose deficiency co-treated with Oxygen] results in increased expression of IL6 mRNA (PMID 11108930)
- [Oxygen deficiency co-treated with Glucose deficiency] results in increased expression of IL6 mRNA (PMID 11108930)
- [Oxygen deficiency co-treated with Glucose deficiency] results in increased expression of IL6 protein (PMID 31935362)
- Oxygen promotes the reaction [[Oxygen deficiency co-treated with Glucose deficiency] results in increased expression of IL6 mRNA] (PMID 11108930)
- prolinedithiocarbamate inhibits the reaction [Glucose results in increased secretion of IL6 protein] (PMID 30031708)
- Quercetin inhibits the reaction [Glucose results in increased expression of IL6 mRNA] (PMID 23770986)
- Quercetin inhibits the reaction [Glucose results in increased expression of IL6 protein] (PMID 23770986)
- Resveratrol inhibits the reaction [[Oxygen deficiency co-treated with Glucose deficiency co-treated with Oxygen] results in increased expression of IL6 mRNA] (PMID 11108930)
- Resveratrol inhibits the reaction [[Oxygen deficiency co-treated with Glucose deficiency co-treated with Oxygen] results in increased secretion of IL6 protein] (PMID 11108930)
- S-4-bromobenzylglutathione cyclopentyl diester inhibits the reaction [morroniside inhibits the reaction [Glucose results in increased secretion of IL6 protein]] (PMID 32643284)
- trigonelline inhibits the reaction [[Oxygen deficiency co-treated with Glucose deficiency] results in increased expression of IL6 protein] (PMID 31935362)
- Acetylcysteine inhibits the reaction [Dexamethasone inhibits the reaction [Glucose results in increased secretion of INS protein]] (PMID 21888768)
- Dexamethasone inhibits the reaction [Glucose results in increased secretion of INS protein] (PMID 21888768)
- Diethylhexyl Phthalate inhibits the reaction [Glucose results in increased secretion of INS protein] (PMID 25418486)
- INS protein results in increased uptake of Glucose (PMID 18266981, 35577173, 8725009)
- Palmitic Acid inhibits the reaction [INS protein results in increased uptake of Glucose] (PMID 35577173)
- Quercetin inhibits the reaction [INS protein results in increased uptake of Glucose] (PMID 8725009)
- sodium bisulfide inhibits the reaction [INS protein results in increased uptake of Glucose] (PMID 35577173)
- 1,2-bis(2-aminophenoxy)ethane N,N,N',N'-tetraacetic acid acetoxymethyl ester inhibits the reaction [[Glucose co-treated with INS1 protein] results in increased secretion of LEP protein] (PMID 10780946)
- 1,2-bis(2-aminophenoxy)ethane N,N,N',N'-tetraacetic acid acetoxymethyl ester inhibits the reaction [tributyltin promotes the reaction [Glucose results in increased secretion of INS1 protein]] (PMID 28180948)
- 17-(dimethylaminoethylamino)-17-demethoxygeldanamycin inhibits the reaction [Dexamethasone inhibits the reaction [Glucose results in increased secretion of INS1 protein]] (PMID 31778773)
- 17-(dimethylaminoethylamino)-17-demethoxygeldanamycin promotes the reaction [Glucose results in increased secretion of INS1 protein] (PMID 31778773)
- 2-(2-amino-3-methoxyphenyl)-4H-1-benzopyran-4-one inhibits the reaction [apigenin-6-C-(2''-O-rhamnopyranosyl)-fucopyranoside promotes the reaction [Glucose results in increased secretion of INS1 protein]] (PMID 19070612)
- 2,4-Dichlorophenoxyacetic Acid inhibits the reaction [Glucose results in increased secretion of INS1 protein] (PMID 39921193)
- 3-(4-((2,6-dichloropyridin-4-yl)ethynyl)phenyl)propanoic acid promotes the reaction [Glucose results in increased secretion of INS1 protein] (PMID 21854074)
- 3-(4-((2',6'-dimethylbiphenyl-3-yl)methoxy)-2-fluorophenyl)propanoic acid promotes the reaction [Glucose results in increased secretion of INS1 protein] (PMID 21319751)
- 4-methyl-2,4-bis(4-hydroxyphenyl)pent-1-ene inhibits the reaction [Glucose results in increased secretion of INS1 protein] (PMID 33922211)
- [4-methylcatechol co-treated with Glucose] results in increased secretion of INS1 protein (PMID 29473434)
- 6-(bromomethylene)tetrahydro-3-(1-naphthaleneyl)-2H-pyran-2-one inhibits the reaction [BL 11282 promotes the reaction [Glucose results in increased secretion of INS1 protein]] (PMID 17922229)
- 7-nitroindazole inhibits the reaction [[INS1 protein co-treated with Glucose] results in increased transport of Zinc] (PMID 18545258)
- 9-phenanthrol inhibits the reaction [Glucose results in increased secretion of INS1 protein] (PMID 29098165)
- Acetylcysteine inhibits the reaction [Glucose results in increased secretion of INS1 protein] (PMID 39921193)
- Acetylcysteine inhibits the reaction [tributyltin promotes the reaction [Glucose results in increased secretion of INS1 protein]] (PMID 28180948)
- [Alloxan co-treated with Homocysteine] inhibits the reaction [Glucose results in increased secretion of INS1 protein] (PMID 27317948)
- Alloxan inhibits the reaction [Glucose results in increased secretion of INS1 protein] (PMID 19393637, 33359794)
- alpha-methylbenzylaminobenzotriazole inhibits the reaction [BL 11282 promotes the reaction [Glucose results in increased secretion of INS1 protein]] (PMID 17922229)
- apigenin-6-C-(2''-O-rhamnopyranosyl)-fucopyranoside promotes the reaction [Glucose results in increased secretion of INS1 protein] (PMID 19070612)
- arachidonyltrifluoromethane inhibits the reaction [BL 11282 promotes the reaction [Glucose results in increased secretion of INS1 protein]] (PMID 17922229)
- argan oil inhibits the reaction [Glucose results in increased expression of INS1 protein] (PMID 29165388)
- Arsenic Trioxide inhibits the reaction [[Glucose co-treated with Lipopolysaccharides] results in increased secretion of INS1 protein] (PMID 30660605)
- benazepril inhibits the reaction [Glucose results in increased secretion of INS1 protein] (PMID 9030901)
- benazepril promotes the reaction [INS1 protein results in increased metabolism of Glucose] (PMID 7498292)
- bisphenol A affects the reaction [Glucose results in increased secretion of INS1 protein] (PMID 23328667)
- bisphenol A promotes the reaction [Glucose results in increased secretion of INS1 protein] (PMID 27836638)
- BL 11282 analog promotes the reaction [Glucose results in increased secretion of INS1 protein] (PMID 17339113, 17723306)
- BL 11282 promotes the reaction [Glucose results in increased secretion of INS1 protein] (PMID 11289044, 17339113, 17723306)
- Budesonide inhibits the reaction [Colforsin promotes the reaction [Glucose results in increased secretion of INS1 protein]] (PMID 25851902)
- Budesonide inhibits the reaction [Glucose results in increased secretion of INS1 protein] (PMID 25851902)
- Bumetanide inhibits the reaction [Glucose results in increased secretion of INS1 protein] (PMID 22872759)
- Calcium deficiency inhibits the reaction [[Glucose co-treated with INS1 protein] results in increased secretion of LEP protein] (PMID 10780946)
- Cannabidiol promotes the reaction [Glucose results in increased secretion of INS1 protein] (PMID 32553926)
- Capsaicin promotes the reaction [Glucose results in increased secretion of INS1 protein] (PMID 17241282)
- Chlorpyrifos inhibits the reaction [INS1 protein results in increased uptake of Glucose] (PMID 30918868)
- Colchicine inhibits the reaction [apigenin-6-C-(2''-O-rhamnopyranosyl)-fucopyranoside promotes the reaction [Glucose results in increased secretion of INS1 protein]] (PMID 19070612)
- Colforsin promotes the reaction [Glucose results in increased secretion of INS1 protein] (PMID 10221768, 25851902)
- cordycepin promotes the reaction [Glucose results in increased secretion of INS1 protein] (PMID 35196519)
- Corn Oil inhibits the reaction [Glucose results in increased expression of INS1 protein] (PMID 29165388)
- Cycloheximide inhibits the reaction [apigenin-6-C-(2''-O-rhamnopyranosyl)-fucopyranoside promotes the reaction [Glucose results in increased secretion of INS1 protein]] (PMID 19070612)
- Dexamethasone inhibits the reaction [Colforsin promotes the reaction [Glucose results in increased secretion of INS1 protein]] (PMID 25851902)
- Dexamethasone inhibits the reaction [Glucose results in increased secretion of INS1 protein] (PMID 25851902, 31778773)
- Diazoxide inhibits the reaction [[Glucose co-treated with INS1 protein] results in increased secretion of LEP protein] (PMID 10780946)
- Dietary Fats affects the reaction [INS1 protein results in increased uptake of Glucose] (PMID 21394550)
- Dietary Fats inhibits the reaction [Glucose results in increased secretion of INS1 protein] (PMID 25228148)
- Diethylhexyl Phthalate inhibits the reaction [Glucose results in increased secretion of INS1 protein] (PMID 25280772)
- Diethylhexyl Phthalate inhibits the reaction [INS1 protein results in increased metabolism of Glucose] (PMID 30940548)
- Dithiothreitol inhibits the reaction [INS1 protein results in increased uptake of Glucose] (PMID 2262933)
- dorsomorphin inhibits the reaction [Glucose results in increased secretion of INS1 protein] (PMID 39921193)
- Exenatide inhibits the reaction [Hydrogen Peroxide inhibits the reaction [Glucose results in increased secretion of INS1 protein]] (PMID 27939242)
- Exenatide inhibits the reaction [Palmitic Acid inhibits the reaction [Glucose results in increased secretion of INS1 protein]] (PMID 27939242)
- Exenatide inhibits the reaction [[sodium arsenite results in increased abundance of Arsenic] inhibits the reaction [Glucose results in increased secretion of INS1 protein]] (PMID 39657381)
- Fluticasone inhibits the reaction [Colforsin promotes the reaction [Glucose results in increased secretion of INS1 protein]] (PMID 25851902)
- Fluticasone inhibits the reaction [Glucose results in increased secretion of INS1 protein] (PMID 25851902)
- Fulvestrant inhibits the reaction [tributyltin promotes the reaction [Glucose results in increased secretion of INS1 protein]] (PMID 28180948)
- ginsenoside Rh4 inhibits the reaction [Alloxan inhibits the reaction [Glucose results in increased secretion of INS1 protein]] (PMID 33359794)
- Glucosamine inhibits the reaction [Glucose results in increased secretion of INS1 protein] (PMID 11893929)
- [Glucose co-treated with 3,4-dihydroxyphenylethanol] results in increased secretion of INS1 protein (PMID 19393637)
- [Glucose co-treated with dihydroxyethyldithiocarbamate] results in decreased expression of INS1 (PMID 19492079)
- [Glucose co-treated with INS1 protein] results in increased abundance of Adenosine Triphosphate (PMID 10780946)
- [[Glucose co-treated with INS1 protein] results in increased abundance of Adenosine Triphosphate] which results in increased secretion of LEP protein (PMID 10780946)
- [Glucose co-treated with INS1 protein] results in increased secretion of LEP protein (PMID 10780946)
- [Glucose co-treated with Lipopolysaccharides] results in increased secretion of INS1 protein (PMID 30660605)
- [Glucose co-treated with Plant Extracts] results in increased secretion of INS1 protein (PMID 19393637)
- [Glucose co-treated with Potassium Chloride] results in increased secretion of INS1 protein (PMID 39192017)
- Glucose inhibits the reaction [Glucose results in increased secretion of INS1 protein] (PMID 28027979)
- Glucose inhibits the reaction [INS1 protein results in increased uptake of Deoxyglucose] (PMID 9453242)
- Homocysteine inhibits the reaction [Glucose results in increased secretion of INS1 protein] (PMID 27317948)
- Hydrocortisone inhibits the reaction [Colforsin promotes the reaction [Glucose results in increased secretion of INS1 protein]] (PMID 25851902)
- Hydrogen Peroxide inhibits the reaction [Glucose results in increased secretion of INS1 protein] (PMID 24349266, 27939242)
- imeglimin promotes the reaction [Glucose results in increased secretion of INS1 protein] (PMID 33606677)
- [INS1 protein co-treated with Glucose] results in increased activity of PARP1 protein (PMID 18545258)
- [INS1 protein co-treated with Glucose] results in increased transport of Zinc (PMID 18545258)
- INS1 protein inhibits the reaction [Dichlorvos results in increased abundance of Glucose] (PMID 222008)
- INS1 protein promotes the reaction [Glucose results in increased expression of LEP mRNA] (PMID 10780946)
- INS1 protein promotes the reaction [Glucose results in increased secretion of LEP protein] (PMID 10780946)
- INS1 protein results in decreased abundance of Glucose (PMID 19540215)
- INS1 protein results in increased metabolism of Glucose (PMID 30940548, 7498292)
- INS1 protein results in increased transport of and results in increased oxidation of Glucose (PMID 1324726)
- INS1 protein results in increased transport of Glucose (PMID 2185640)
- INS1 protein results in increased uptake of Glucose (PMID 17198541, 21394550, 2262933)
- (+)-JQ1 compound promotes the reaction [Glucose results in increased secretion of INS1 protein] (PMID 27008626)
- KMUP 1 inhibits the reaction [Glucose results in decreased secretion of INS1 protein] (PMID 29183753)
- Lenalidomide inhibits the reaction [Arsenic Trioxide inhibits the reaction [[Glucose co-treated with Lipopolysaccharides] results in increased secretion of INS1 protein]] (PMID 30660605)
- LEP promotes the reaction [Glucose results in increased secretion of INS1 protein] (PMID 9751766)
- Manganese deficiency inhibits the reaction [INS1 protein results in increased oxidation of Glucose] (PMID 2204694)
- manganese(III)-tetrakis(4-benzoic acid)porphyrin affects the reaction [Glucose affects the expression of INS1 mRNA] (PMID 22643931)
- manganese(III)-tetrakis(4-benzoic acid)porphyrin affects the reaction [Glucose affects the secretion of INS1 protein] (PMID 22643931)
- Melatonin inhibits the reaction [Triiodothyronine, Reverse inhibits the reaction [INS1 protein results in increased uptake of Glucose]] (PMID 17198541)
- Metformin inhibits the reaction [Glucose results in increased secretion of INS1 protein] (PMID 35199402)
- N-(1,2,3,5,6,7-hexahydro-S-indacen-4-ylcarbamoyl)-4-(2-hydroxy-2-propanyl)-2-furansulfonamide inhibits the reaction [Arsenic Trioxide inhibits the reaction [[Glucose co-treated with Lipopolysaccharides] results in increased secretion of INS1 protein]] (PMID 30660605)
- N-(1,2,3,5,6,7-hexahydro-S-indacen-4-ylcarbamoyl)-4-(2-hydroxy-2-propanyl)-2-furansulfonamide inhibits the reaction [[sodium arsenite results in increased abundance of Arsenic] inhibits the reaction [Glucose results in increased secretion of INS1 protein]] (PMID 39657381)
- N-(-4-(N-(biphenyl-2-ylmethyl)-N-2-methylpropylamino)- 1-(2-(2,4-difluorobenzoyl)benzoyl)pyrrolidin- 2-yl)methyl-3-(4-(2,4-dioxothiazolidin-5-ylidenemethyl) phenyl)acrylamide inhibits the reaction [BL 11282 promotes the reaction [Glucose results in increased secretion of INS1 protein]] (PMID 17922229)
- NFE2L2 protein affects the reaction [Exenatide inhibits the reaction [Hydrogen Peroxide inhibits the reaction [Glucose results in increased secretion of INS1 protein]]] (PMID 27939242)
- NFE2L2 protein affects the reaction [ginsenoside Rh4 inhibits the reaction [Alloxan inhibits the reaction [Glucose results in increased secretion of INS1 protein]]] (PMID 33359794)
- Niacinamide inhibits the reaction [Glucose results in increased expression of INS1 protein] (PMID 16366736)
- nickel chloride inhibits the reaction [[Glucose co-treated with INS1 protein] results in increased secretion of LEP protein] (PMID 10780946)
- nymphayol promotes the reaction [INS1 protein results in increased uptake of Glucose] (PMID 25499137)
- Oleic Acid promotes the reaction [Glucose results in increased secretion of INS1 protein] (PMID 24349266)
- oxophenylarsine inhibits the reaction [INS1 protein results in increased transport of Glucose] (PMID 2185640)
- oxophenylarsine inhibits the reaction [INS1 protein results in increased uptake of Glucose] (PMID 2645939)
- Palmitic Acid inhibits the reaction [Glucose results in increased secretion of INS1 protein] (PMID 27939242, 28027979)
- Palmitic Acid promotes the reaction [Glucose results in increased secretion of INS1 protein] (PMID 24349266)
- pimobendan promotes the reaction [Glucose results in increased secretion of INS1 protein] (PMID 9492047)
- PPARA protein promotes the reaction [Glucose results in increased secretion of INS1 protein] (PMID 15878969)
- PPARG protein inhibits the reaction [Glucose results in increased secretion of INS1 protein] (PMID 15878969)
- PRKAA1 protein affects the reaction [Glucose results in increased secretion of INS1 protein] (PMID 39921193)
- Quercetin inhibits the reaction [INS1 protein results in increased transport of and results in increased oxidation of Glucose] (PMID 1324726)
- Resveratrol inhibits the reaction [Dietary Fats inhibits the reaction [Glucose results in increased secretion of INS1 protein]] (PMID 25228148)
- Resveratrol inhibits the reaction [Glucose results in increased secretion of INS1 protein] (PMID 17069794, 17578889)
- Ro 31-8220 inhibits the reaction [apigenin-6-C-(2''-O-rhamnopyranosyl)-fucopyranoside promotes the reaction [Glucose results in increased secretion of INS1 protein]] (PMID 19070612)
- Ro 32-0432 inhibits the reaction [tributyltin promotes the reaction [Glucose results in increased secretion of INS1 protein]] (PMID 28180948)
- Sirolimus inhibits the reaction [Glucose results in increased secretion of INS1 protein] (PMID 14578291)
- SIRT1 protein promotes the reaction [[Glucose results in increased abundance of Adenosine Triphosphate] which results in increased expression of INS1 protein] (PMID 16366736)
- SIRT1 protein promotes the reaction [Glucose results in increased expression of INS1 protein] (PMID 16366736)
- SLC30A8 protein affects the reaction [Glucose results in increased secretion of INS1 protein] (PMID 19479076)
- SOD1 protein inhibits the reaction [[INS1 protein co-treated with Glucose] results in increased activity of PARP1 protein] (PMID 18545258)
- sodium arsenite inhibits the reaction [Glucose results in increased secretion of INS1 protein] (PMID 16413591, 18597805)
- sodium arsenite promotes the reaction [Glucose results in increased secretion of INS1 protein] (PMID 10221768)
- [sodium arsenite results in increased abundance of Arsenic] inhibits the reaction [Glucose results in increased secretion of INS1 protein] (PMID 39657381)
- Sorbitol promotes the reaction [Glucose results in increased secretion of INS1 protein] (PMID 10221768)
- Taurine inhibits the reaction [Arsenic Trioxide inhibits the reaction [[Glucose co-treated with Lipopolysaccharides] results in increased secretion of INS1 protein]] (PMID 30660605)
- Tetradecanoylphorbol Acetate inhibits the reaction [Resveratrol inhibits the reaction [Glucose results in increased secretion of INS1 protein]] (PMID 17069794)
- Tetradecanoylphorbol Acetate promotes the reaction [Glucose results in increased secretion of INS1 protein] (PMID 10221768)
- TRIB3 protein affects the reaction [INS1 protein results in increased uptake of Glucose] (PMID 21190014)
- tributyltin promotes the reaction [Glucose results in increased secretion of INS1 protein] (PMID 28180948)
- trichostatin A inhibits the reaction [Dexamethasone inhibits the reaction [Glucose results in increased secretion of INS1 protein]] (PMID 31778773)
- Triiodothyronine, Reverse inhibits the reaction [INS1 protein results in increased uptake of Glucose] (PMID 17198541)
- tubacin inhibits the reaction [Dexamethasone inhibits the reaction [Glucose results in increased secretion of INS1 protein]] (PMID 31778773)
- tubacin promotes the reaction [Glucose results in increased secretion of INS1 protein] (PMID 31778773)
- UCP2 protein inhibits the reaction [SIRT1 protein promotes the reaction [Glucose results in increased expression of INS1 protein]] (PMID 16366736)
- [[valyl-histidyl-threonyl-aspartamide binds to Zinc] results in increased activity of [INS1 protein binds to INS1 protein binds to INS1 protein binds to INS1 protein binds to INS1 protein binds to INS1 protein]] which results in decreased abundance of Glucose (PMID 19463741)
- Vitamin E inhibits the reaction [Triiodothyronine, Reverse inhibits the reaction [INS1 protein results in increased uptake of Glucose]] (PMID 17198541)
- Wortmannin inhibits the reaction [apigenin-6-C-(2''-O-rhamnopyranosyl)-fucopyranoside promotes the reaction [Glucose results in increased secretion of INS1 protein]] (PMID 19070612)
- Zinc inhibits the reaction [Glucose results in increased secretion of INS1 protein] (PMID 15919803)
- lipopolysaccharide, Escherichia coli O111 B4 inhibits the reaction [Glucose results in increased expression of INS2 mRNA alternative form] (PMID 22558381)
- 3,4-Dihydroxyphenylacetic Acid inhibits the reaction [Glucose results in decreased expression of and results in decreased phosphorylation of INSR protein] (PMID 29981789)
- Catechin inhibits the reaction [Glucose results in decreased expression of and results in decreased phosphorylation of INSR protein] (PMID 29981789)
- Glucose results in decreased expression of and results in decreased phosphorylation of INSR protein (PMID 29981789)
- Deferoxamine inhibits the reaction [[Oxygen deficiency co-treated with Glucose deficiency] results in increased activity of IREB2 protein] (PMID 16135072)
- [Oxygen deficiency co-treated with Glucose deficiency] results in increased activity of IREB2 protein (PMID 16135072)
- Rosiglitazone inhibits the reaction [Glucose results in increased expression of ITGB1 mRNA] (PMID 17441352)
- Rosiglitazone inhibits the reaction [Glucose results in increased expression of ITGB1 protein] (PMID 17441352)
- alpha-cyano-(3,4-dihydroxy)-N-benzylcinnamide inhibits the reaction [Glucose results in increased phosphorylation of JAK2 protein] (PMID 20060012)
- Dactinomycin inhibits the reaction [Glucose results in increased expression of JUN mRNA] (PMID 11123204)
- diphenyliodonium inhibits the reaction [Glucose results in increased phosphorylation of JUN protein] (PMID 16572112)
- Quercetin inhibits the reaction [Glucose affects the localization of JUN protein] (PMID 20542118)
- Superoxides affects the reaction [Glucose results in increased phosphorylation of JUN protein] (PMID 16572112)
- KDM1A protein results in decreased susceptibility to [Oxygen deficiency co-treated with Glucose deficiency] (PMID 21124846)
- diosmetin promotes the reaction [[Oxygen deficiency co-treated with Glucose deficiency] results in decreased expression of KEAP1 protein] (PMID 35191607)
- KEAP1 protein inhibits the reaction [diosmetin inhibits the reaction [[Oxygen deficiency co-treated with Glucose deficiency] results in increased expression of PARP1 protein modified form]] (PMID 35191607)
- KEAP1 protein inhibits the reaction [diosmetin promotes the reaction [[Oxygen deficiency co-treated with Glucose deficiency] results in decreased expression of KEAP1 protein]] (PMID 35191607)
- KEAP1 protein inhibits the reaction [diosmetin promotes the reaction [[Oxygen deficiency co-treated with Glucose deficiency] results in increased expression of and affects the localization of NFE2L2 protein]] (PMID 35191607)
- NFE2L2 protein promotes the reaction [diosmetin promotes the reaction [[Oxygen deficiency co-treated with Glucose deficiency] results in decreased expression of KEAP1 protein]] (PMID 35191607)
- [Oxygen deficiency co-treated with Glucose deficiency] results in decreased expression of KEAP1 protein (PMID 35191607)
- [[Oxygen deficiency co-treated with Glucose deficiency] results in increased susceptibility to Carvedilol] which results in decreased expression of KLF13 mRNA (PMID 29122578)
- [Aspirin results in decreased activity of LCT protein] which results in decreased transport of Glucose (PMID 16382204)
- LCT protein results in increased hydrolysis of Glucose (PMID 14701853)
- [nimesulide results in decreased activity of LCT protein] which results in decreased transport of Glucose (PMID 16382204)
- LDHA protein results in decreased susceptibility to [Oxygen deficiency co-treated with Glucose deficiency] (PMID 21124846)
- argan oil inhibits the reaction [Glucose results in increased expression of LEP protein] (PMID 29165388)
- Corn Oil inhibits the reaction [Glucose results in increased expression of LEP protein] (PMID 29165388)
- naringin inhibits the reaction [Glucose results in increased expression of LEP protein] (PMID 24399619)
- naringin inhibits the reaction [Glucose results in increased expression of LEPR protein] (PMID 24399619)
- LONP1 protein affects the reaction [SRT1720 inhibits the reaction [Glucose results in decreased expression of LONP1 protein]] (PMID 31639451)
- SRT1720 inhibits the reaction [Glucose results in decreased expression of LONP1 protein] (PMID 31639451)
- 3,4-dihydro-5-methyl-1(2H)-isoquinolinone inhibits the reaction [Glucose results in decreased expression of MAFA mRNA] (PMID 16505238)
- 3,4-dihydro-5-methyl-1(2H)-isoquinolinone inhibits the reaction [Glucose results in decreased expression of MAFA protein] (PMID 16505238)
- 3-aminobenzamide inhibits the reaction [Glucose results in decreased expression of MAFA mRNA] (PMID 16505238)
- 3-aminobenzamide inhibits the reaction [Glucose results in decreased expression of MAFA protein] (PMID 16505238)
- lipopolysaccharide, Escherichia coli O111 B4 inhibits the reaction [Glucose results in increased expression of MAFA mRNA] (PMID 22558381)
- 3-methyladenine inhibits the reaction [N-(1,3-benzodioxol-5-ylmethyl)-2,6-dichlorobenzamide inhibits the reaction [Glucose results in decreased expression of MAP1LC3B protein]] (PMID 29128638)
- Berberine inhibits the reaction [Glucose results in decreased expression of MAP1LC3B protein] (PMID 39127087)
- [Glucose co-treated with Lycopene] results in increased expression of MAP1LC3B mRNA (PMID 38444079)
- Inositol inhibits the reaction [Glucose results in decreased lipidation of MAP1LC3B protein] (PMID 35243728)
